Organism: Homo sapiens
Source: miRTarBase
Content: experimentally tested microRNA to target interactions; genes are those of the organism named

Repressed targets with strong evidence (1):
- KIDINS220 (kinase D interacting substrate 220): Luciferase reporter assay, qRT-PCR, Western blot; PMID 27329728

Weak evidence from HITS-CLIP, PMID 19536157 (2):
MPPED1, PCDHA6

Weak evidence from HITS-CLIP, PMID 23313552 (6):
- AGAP1 (ArfGAP with GTPase domain, ankyrin repeat and PH domain 1)
- HOOK3 (hook microtubule tethering protein 3)
- IL6R (interleukin 6 receptor)
- KCND3 (potassium voltage-gated channel subfamily D member 3)
- MRPL37 (mitochondrial ribosomal protein L37)
- SLC35E1 (solute carrier family 35 member E1)

Weak evidence from HITS-CLIP, PMID 23824327 (194):
ABCB5, ABHD2, ACSL6, AKR1D1, ARHGAP29, ARHGEF39, ARL10, ATG14, BMERB1, BORCS5, C17orf75, C3, C6orf132, C8orf17, CAPZA2, CCDC142, CCR6, CCS, CDC14B, CDK4, CDKN3, CENPBD1P, CFAP300, CIAO1, CNBP,
COA8, COMMD9, DDX19B, DENND5B, DIP2A, DIS3L, DNAAF10, DNAJC22, DSG3, DUSP18, EDARADD, ENSA, ERAP2, ERGIC1, ESF1, EXOSC10, FAM120AOS, FGFR1, FGFR1OP2, FMC1-LUC7L2, FMN1, FOXK1, FXN, G6PC1, GABPB1,
GARIN1A, GATA6, GBP4, GINM1, GJD3, GK5, GLYAT, GNB4, GNE, GSTM3, H2AC12, HEYL, HINFP, HMGB1, HPSE, HS3ST1, HSD17B12, IL10RB, IRF1, ITIH5, ITPRIPL1, KCMF1, KCNJ6, KDM5A, KIAA1614,
KLHL7, KRABD2, LDLR, LIMS1, LINC00598, LINC02902, LRIG2, LRRC8B, LUC7L2, MAP7, MAPK1, MCM4, MCTS1, MED7, MELK, METTL14, MRI1, MRPL36, MSANTD4, MTMR10, MYO1F, NKAP, NPTXR, NQO2, NUP93,
NWD1, OGFOD1, OPTN, OXA1L, PACS1, PDLIM3, PEX26, PEX5L, PI4K2B, PIAS4, PLEKHM3, PNMA8A, PNPT1, POC1A, POLQ, PPP5D1P, PROSER2, PRPF4, PSMB2, PSMB5, QRSL1, RAB10, RAB27A, RAB40B, RAB9A,
RBM23, RNF11, RNF222, RPL34, RRAD, RRP36, RSBN1L, RSPH3, SCO1, SEMA3E, SF3B1, SGO1, SGPP2, SLC10A6, SLC1A5, SLC25A51, SLC43A2, SLC60A2, SMG1, SMYD4, SNRPD1, SP110, SRARP, ST3GAL2, STXBP2,
SVOP, SWSAP1, SYNRG, TAF1B, TAS2R5, TECPR1, TEP1, TIMM29, TIPE1, TMIGD2, TPCN2, TPGS1, TRIM72, TRMT10B, TSPAN14, TSPAN6, TUBD1, UGGT1, USP49, VEZT, VSIG1, VSIG2, VSTM4, WDR31, YIPF5,
ZBTB25, ZBTB43, ZFP82, ZNF101, ZNF207, ZNF284, ZNF333, ZNF417, ZNF419, ZNF430, ZNF431, ZNF439, ZNF485, ZNF561, ZNF652, ZNF655, ZNF682, ZNF841, ZNF85

Weak evidence from HITS-CLIP, PMID 24906430 (5):
- BTN3A2 (butyrophilin subfamily 3 member A2)
- CRISPLD2 (cysteine rich secretory protein LCCL domain containing 2)
- PHLDA3 (pleckstrin homology like domain family A member 3)
- RHBDL2 (rhomboid like 2)
- SNX22 (sorting nexin 22)

Weak evidence from HITS-CLIP, PMID 27418678 (4):
- APTX (aprataxin)
- PXMP4 (peroxisomal membrane protein 4)
- RNF149 (ring finger protein 149)
- WASF2 (WASP family member 2)

Weak evidence from PAR-CLIP, PMID 20371350 (1):
MACC1

Weak evidence from PAR-CLIP, PMID 21572407 (6):
- CIC (capicua transcriptional repressor)
- CNKSR3 (CNKSR family member 3)
- DNAJC28 (DnaJ heat shock protein family (Hsp40) member C28)
- ERC1 (ELKS/RAB6-interacting/CAST family member 1)
- FEM1A (fem-1 homolog A)
- ORC6 (origin recognition complex subunit 6)

Weak evidence from PAR-CLIP, PMID 22012620 (2):
TWNK, NAGK

Weak evidence from PAR-CLIP, PMID 22291592 (1):
HRK

Weak evidence from PAR-CLIP, PMID 23446348 (1):
ALDH2

Weak evidence from PAR-CLIP, PMID 23592263 (3):
- GNPNAT1 (glucosamine-phosphate N-acetyltransferase 1)
- STIM1 (stromal interaction molecule 1)
- TNFSF14 (TNF superfamily member 14)

Weak evidence from PAR-CLIP, PMID 24398324 (1):
SLC2A1

Weak evidence from PAR-CLIP, PMID 26701625 (2):
ARL8A SFN

Weak evidence from PAR-CLIP, PMID 27292025 (16):
- APOBEC3A (apolipoprotein B mRNA editing enzyme catalytic subunit 3A)
- ARSA (arylsulfatase A)
- CCDC170 (coiled-coil domain containing 170)
- EEF2K (eukaryotic elongation factor 2 kinase)
- EMC3 (ER membrane protein complex subunit 3)
- GPR161 (G protein-coupled receptor 161)
- IFITM3 (interferon induced transmembrane protein 3)
- MOGAT3 (monoacylglycerol O-acyltransferase 3)
- MREG (melanoregulin)
- MRPS23 (mitochondrial ribosomal protein S23)
- NOL10 (nucleolar protein 10)
- ORAI2 (ORAI calcium release-activated calcium modulator 2)
- PRPF38A (pre-mRNA processing factor 38A)
- PRR23A (proline rich 23A)
- PUS10 (pseudouridine synthase 10)
- VWC2 (von Willebrand factor C domain containing 2)

microRNA: hsa-miR-4638-5p
